Methylation
Signed pathway graph from Reactome. Organism: Homo sapiens.
Genes (4): COMT, MTR, NNMT, TPMT

H2O activates or gives rise to (+) Homocysteine; adenosine; PPi; phosphate; Acylcarnitine
ATP activates or gives rise to (+) PPi; phosphate; Acylcarnitine
6-Mercaptopurine activates or gives rise to (+) S-Adenosylhomocysteine; 6-Methylmercaptopurine
Pyridine activates or gives rise to (+) N-Methylpyridinium; S-Adenosylhomocysteine
COMT activates or gives rise to (+) S-Adenosylhomocysteine
MTR activates or gives rise to (+) THF-polyglutamate
NNMT activates or gives rise to (+) S-Adenosylhomocysteine
Protocatechuate activates or gives rise to (+) S-Adenosylhomocysteine
SAH hydrolase homotetramer activates or gives rise to (+) adenosine
TPMT activates or gives rise to (+) 6-Methylmercaptopurine
Thioglycol activates or gives rise to (+) S-Adenosylhomocysteine
Acylcarnitine activates or gives rise to (+) N-Methylpyridinium; S-Adenosylhomocysteine; 6-Methylmercaptopurine
S-Adenosylhomocysteine activates or gives rise to (+) Homocysteine; adenosine
Homocysteine activates or gives rise to (+) L-Methionine; THF-polyglutamate
L-Methionine activates or gives rise to (+) PPi; phosphate; Acylcarnitine